Pathway: L-threonine biosynthesis
Organism: Wolinella succinogenes (strain ATCC 29543 / DSM 1740 / CCUG 13145 / JCM 31913 / LMG 7466 / NCTC 11488 / FDC 602W) (Vibrio succinogenes)

Class: Amino-acid biosynthesis

Sub-pathway: L-threonine from L-aspartate
Step 4 of 5: Homoserine kinase, gene thrB (WS2015), UniProt Q7M7X6, EC 2.7.1.39
  L-homoserine + ATP = O-phospho-L-homoserine + ADP + H(+) [RHEA:13985]
  Location: Cytoplasm
  Evidence for the pathway: by sequence model
